Organism: not recorded

Function
Corticotropin (ACTH or adrenocorticotropic hormone) is a polypeptide hormone produced and secreted by the pituitary gland. It is an important player in the hypothalamic-pituitary-adrenal axis.

Enzyme or complex: Anistreplase (adrenocorticotropin)